Signaling pathway of toll-like receptors (TLRs)
Toll-like receptors in the pathogenesis of human B cell malignancies. Johana M Isaza-Correa, et al. J Hematol Oncol. 2014;7:57-57. PMC4237867, Figure 1

Signaling pathway of toll-like receptors (TLRs). After recognition of the ligand by the extracellular domain of TLRs, adaptor proteins are recruited to the TIR domain and initiate intracellular signaling. Four types of adaptor proteins have been identified in mammals: MyD88, TRIF, TRAM, and TIRAP. The recruitment of IRAK and TRAF6 to the adaptor proteins leads to nuclear translocation of NF-kB. TRAF6 can also activate MAPK kinases (MKK) leading to the activation of transcription factor AP-1. This pathway is common to all the TLRs, except for TLR3 which uses TANK-binding kinase 1 (TBK1) and results in the activation of IRF3.

Candidate Homo sapiens genes, from OCR of the figure and alias matching: TLR1, TLR6, TLR2, TLR4, TLR5, MYD88, TIRAP, TLR8, TLR9, TLR7, TBK1, TRAF6, TLR3, IRF3
